PLEKHA1: innate immunity interactions
Curated in InnateDB. Organism: Homo sapiens.

PLEKHA1 interacts with ELAVL1 (physical association; PLEKHA1 rna). anti bait coimmunoprecipitation, epithelial cell, cervical cancer cell line, PMID 19322201